dcaf8 (ZFIN:ZDB-GENE-070912-578)
GO-CAM causal activity model. Organism: Danio rerio.

Annotated activities:
- dcaf8 acts causally upstream of or within retina development in camera-type eye [mutant phenotype: PMID 30924555]
- dcaf8 acts causally upstream of or within glial cell development [mutant phenotype: PMID 30924555]